An enzyme

Reaction:
* 4-chlorobenzoyl-CoA + NADP+ + chloride = 2,4-dichlorobenzoyl-CoA + NADPH + H+

Reactions in KEGG:
* 4-Chlorobenzoyl-CoA + Hydrochloric acid + NADP+ <=> 2,4-Dichlorobenzoyl-CoA + NADPH + H+ (R05276)

Substrates:
* 4-chlorobenzoyl-CoA; NADP+; chloride

Products:
* 2,4-dichlorobenzoyl-CoA; NADPH; H+

Pathways:
* Fluorobenzoate degradation (map00364)
* Metabolic pathways (map01100)
* Microbial metabolism in diverse environments (map01120)

Name of this enzyme: 2,4-dichlorobenzoyl-CoA reductase
EC 1.21.1.2
Class: Oxidoreductases > Catalysing the reaction X-H + Y-H = X-Y > With NAD+ or NADP+ as acceptor
Systematic name: 4-chlorobenzoyl-CoA:NADP+ oxidoreductase (halogenating)

Comment:
* The enzyme, characterized from Corynebacterium strains able to grow on 2,4-dichlorobenzoate, forms part of the 2,4-dichlorobenzoate degradation pathway.

History:
* EC 1.21.1.2 created 2000 as EC 1.3.1.63, modified 2011, transferred 2015 to EC 1.21.1.2

References:
* Romanov V and Hausinger RP. NADPH-dependent reductive ortho dehalogenation of 2,4-dichlorobenzoic acid in Corynebacterium sepedonicum KZ-4 and Coryneform bacterium strainNTB-1 via 2,4-dichlorobenzoyl coenzyme A. J Bacteriol 178:2656-61 (1996) PMID:8626335
